Reactions and enzymes of one metabolic pathway
1. solanesyl diphosphate + 4-hydroxybenzoate = diphosphate + 3-solanesyl-4-hydroxybenzoate
   enzyme: 4-hydroxybenzoate polyprenyltransferase (EC 2.5.1.39) [Homo sapiens COQ2, UBIAD1; Mus musculus Coq2, Ubiad1; Saccharomyces cerevisiae S288C COQ2; Escherichia coli K-12 ubiA; Arabidopsis thaliana PPT1]
   note: natural substrates
   ids: KEGG R07273; MetaCyc 2.5.1.39-RXN; BRENDA BS354017
2. S-adenosyl-L-methionine + 3-demethylubiquinol-9 = S-adenosyl-L-homocysteine + ubiquinol-9
   enzyme: 3-demethylubiquinol 3-O-methyltransferase (EC 2.1.1.64) [Homo sapiens COQ3; Mus musculus Coq3; Saccharomyces cerevisiae S288C COQ3; Escherichia coli K-12 ubiG; Arabidopsis thaliana COQ3]
   note: natural substrates
   ids: MetaCyc 2.1.1.64-RXN; BRENDA BS407328
3. S-adenosyl-L-methionine + 2-methoxy-6-all trans-nonaprenyl-1,4-benzoquinol = H+ + 6-methoxy-3-methyl-2-all-trans-nonaprenyl-1,4-benzoquinol + S-adenosyl-L-homocysteine
   enzyme: 2-methoxy-6-polyprenyl-1,4-benzoquinol methylase (EC 2.1.1.201) [Homo sapiens COQ5; Mus musculus Coq5; Saccharomyces cerevisiae S288C COQ5; Escherichia coli K-12 ubiE; Arabidopsis thaliana COQ5]
   note: natural substrates
   ids: MetaCyc RXN-9242
4. S-adenosyl-L-methionine + 3,4-dihydroxy-5-all-trans-nonaprenylbenzoate = H+ + 3-methoxy-4-hydroxy-5-all-trans-nonaprenylbenzoate + S-adenosyl-L-homocysteine
   enzyme: polyprenyldihydroxybenzoate methyltransferase (EC 2.1.1.114) [Homo sapiens COQ3; Mus musculus Coq3; Saccharomyces cerevisiae S288C COQ3; Arabidopsis thaliana COQ3]
   note: natural substrates
   ids: MetaCyc RXN-9281
5. 2-methoxy-6-(all-trans-nonaprenyl)phenol + dioxygen + NADPH + H+ = 2-methoxy-6-all trans-nonaprenyl-1,4-benzoquinol + H2O + NADP+
   enzyme:  (EC 1.14.13.M56)
   note: natural substrates
   ids: MetaCyc RXN-9241
6. 6-methoxy-3-methyl-2-all-trans-nonaprenyl-1,4-benzoquinol + dioxygen + reduced two electron carrier = 3-demethylubiquinol-9 + H2O + oxidized electron carrier
   enzyme: 3-demethoxyubiquinol 3-hydroxylase (EC 1.14.99.60) [Saccharomyces cerevisiae S288C CAT5; Escherichia coli K-12 ubiF]
   note: natural substrates, generic
   ids: MetaCyc RXN-9243
7. 4-hydroxy-3-nonaprenylbenzoate + dioxygen + NADPH + H+ = 3,4-dihydroxy-5-all-trans-nonaprenylbenzoate + H2O + NADP+
   enzyme:  (EC 1.14.13.M81)
   note: natural substrates
   ids: MetaCyc RXN-9278
8. H+ + 3-methoxy-4-hydroxy-5-all-trans-nonaprenylbenzoate = 2-methoxy-6-(all-trans-nonaprenyl)phenol + CO2
   enzyme:  (EC 4.1.1)
   note: natural substrates
   ids: MetaCyc RXN-9284
Gene names in square brackets are Swiss-Prot proteins with that EC number.

Pathway: ubiquinol-9 biosynthesis (late decarboxylation) (MetaCyc pathway; reactions matched in BKMS-react)